2-(2-(3,5-difluorophenyl)-acetylamino)-N-(1-methyl-2-oxo-5-phenyl-2,3-dihydro-1H-benzo(e)(1,4)diazepin-3-yl)propionamide
Homo sapiens, Comparative Toxicogenomics Database, MeSH C576532

2-(2-(3,5-difluorophenyl)-acetylamino)-N-(1-methyl-2-oxo-5-phenyl-2,3-dihydro-1H-benzo(e)(1,4)diazepin-3-yl)propionamide results in decreased cleavage of protein:
- NOTCH1 (PMID 21498710)

Interactions in context:
- [2-(2-(3,5-difluorophenyl)-acetylamino)-N-(1-methyl-2-oxo-5-phenyl-2,3-dihydro-1H-benzo(e)(1,4)diazepin-3-yl)propionamide co-treated with cyclopamine] results in decreased expression of and results in decreased cleavage of NOTCH1 protein (PMID 21498710)
- [2-(2-(3,5-difluorophenyl)-acetylamino)-N-(1-methyl-2-oxo-5-phenyl-2,3-dihydro-1H-benzo(e)(1,4)diazepin-3-yl)propionamide co-treated with Quercetin] results in decreased expression of and results in decreased cleavage of NOTCH1 protein (PMID 21498710)
- [cyclopamine co-treated with 2-(2-(3,5-difluorophenyl)-acetylamino)-N-(1-methyl-2-oxo-5-phenyl-2,3-dihydro-1H-benzo(e)(1,4)diazepin-3-yl)propionamide] results in decreased cleavage of NOTCH1 protein (PMID 21498710)
- [Quercetin co-treated with 2-(2-(3,5-difluorophenyl)-acetylamino)-N-(1-methyl-2-oxo-5-phenyl-2,3-dihydro-1H-benzo(e)(1,4)diazepin-3-yl)propionamide] results in decreased cleavage of NOTCH1 protein (PMID 21498710)

Effects on cell and tissue processes:
- 2-(2-(3,5-difluorophenyl)-acetylamino)-N-(1-methyl-2-oxo-5-phenyl-2,3-dihydro-1H-benzo(e)(1,4)diazepin-3-yl)propionamide results in decreased cell population proliferation, in Blood, Tumor Cells, Cultured (PMID 24394663)
- 2-(2-(3,5-difluorophenyl)-acetylamino)-N-(1-methyl-2-oxo-5-phenyl-2,3-dihydro-1H-benzo(e)(1,4)diazepin-3-yl)propionamide results in decreased cell population proliferation, in T-Lymphocytes, Cell Line, Tumor (PMID 21498710)
- [cyclopamine co-treated with 2-(2-(3,5-difluorophenyl)-acetylamino)-N-(1-methyl-2-oxo-5-phenyl-2,3-dihydro-1H-benzo(e)(1,4)diazepin-3-yl)propionamide] results in decreased cell population proliferation, in T-Lymphocytes, Cell Line, Tumor (PMID 21498710)
- Quercetin promotes the reaction [2-(2-(3,5-difluorophenyl)-acetylamino)-N-(1-methyl-2-oxo-5-phenyl-2,3-dihydro-1H-benzo(e)(1,4)diazepin-3-yl)propionamide results in decreased cell population proliferation], in T-Lymphocytes, Cell Line, Tumor (PMID 21498710)
